Pimeloyl-CoA biosynthesis in Bacillus subtilis (strain 168)

Class: Metabolic intermediate metabolism

Sub-pathway: pimeloyl-CoA from pimelate
Step 1 of 1: 6-carboxyhexanoate--CoA ligase, gene bioW (BSU30240), UniProt P53559, EC 6.2.1.14
  heptanedioate + ATP + CoA = 6-carboxyhexanoyl-CoA + AMP + diphosphate [RHEA:14781]
  Cofactors: Mg(2+)
